microRNA: hsa-miR-4659a-3p
Species: Homo sapiens
Database: DIANA-TarBase

Experimentally supported targets (48):
- HNRNPA2B1 (heterogeneous nuclear ribonucleoprotein A2/B1)
- XRCC5 (X-ray repair cross complementing 5)
- DDX21 (DExD-box helicase 21)
- ZNF254 (zinc finger protein 254)
- FRS2 (fibroblast growth factor receptor substrate 2)
- CGGBP1 (CGG triplet repeat binding protein 1)
- HMG20A (high mobility group 20A)
- SRSF7 (serine and arginine rich splicing factor 7)
- TBC1D20 (TBC1 domain family member 20)
- RGS20 (regulator of G protein signaling 20)
- HNRNPUL1 (heterogeneous nuclear ribonucleoprotein U like 1)
- WASL (WASP like actin nucleation promoting factor)
- PELI1 (pellino E3 ubiquitin protein ligase 1)
- GALNT1 (polypeptide N-acetylgalactosaminyltransferase 1)
- AHCYL2 (adenosylhomocysteinase like 2)
- RNF138 (ring finger protein 138)
- ZNF460 (zinc finger protein 460)
- MEF2A (myocyte enhancer factor 2A)
- MDGA1 (MAM domain containing glycosylphosphatidylinositol anchor 1)
- ZNF292 (zinc finger protein 292)
- USPL1 (ubiquitin specific peptidase like 1)
- RAB18 (RAB18, member RAS oncogene family)
- ZNF695 (zinc finger protein 695)
- POU2F1 (POU class 2 homeobox 1)
- ZNF608 (zinc finger protein 608)
- MFN1 (mitofusin 1)
- REV3L (REV3 like, DNA directed polymerase zeta catalytic subunit)
- NFAT5 (nuclear factor of activated T cells 5)
- PPM1A (protein phosphatase, Mg2+/Mn2+ dependent 1A)
- RRAS2 (RAS related 2)
- DPP8 (dipeptidyl peptidase 8)
- GET1 (guided entry of tail-anchored proteins factor 1)
- SELENOI (selenoprotein I)
- CHMP1A (charged multivesicular body protein 1A)
- UTP20 (UTP20 small subunit processome component)
- EDC4 (enhancer of mRNA decapping 4)
- RSRC2 (arginine and serine rich coiled-coil 2)
- PDS5B (PDS5 cohesin associated factor B)
- TMBIM6 (transmembrane BAX inhibitor motif containing 6)
- SOX9 (SRY-box transcription factor 9)
- TMED10 (transmembrane p24 trafficking protein 10)
- CCNT2 (cyclin T2)
- DDX24 (DEAD-box helicase 24)
- IGIP (IgA inducing protein)
- MALT1 (MALT1 paracaspase)
- ZNF451 (zinc finger protein 451)
- ZC3H12C (zinc finger CCCH-type containing 12C)
- CENPE (centromere protein E)
